Reaction catalysed:
- 3-sulfanylpropanoate + O2 = 3-sulfinopropanoate + H(+)
Rhea reactions: 3-sulfanylpropanoate + O2 = 3-sulfinopropanoate + H(+) (RHEA:53776)
Cofactors recorded on its proteins: Fe(2+) (1)

Swiss-Prot proteins (1 in 1 organisms):
- Pseudomonas aeruginosa (strain ATCC 15692 / DSM 22644 / CIP 104116 / JCM 14847 / LMG 12228 / 1C / PRS 101 / PAO1): PA2602 (Q9I0N5)

This is EC 1.13.11.91, 3-mercaptopropionate dioxygenase.
Other names: 3-mercaptopropionic acid dioxygenase; 3-sulfanylpropanoate dioxygenase
Class: Oxidoreductases (EC 1.-.-.-) > Acting on single donors with incorporation of molecular oxygen (oxygenases). The oxygen incorporated need not be derived from O2 (EC 1.13.-.-) > With incorporation of two atoms of oxygen (EC 1.13.11.-)
Comments:
- This bacterial enzyme contains an iron(2+) atom coordinated by three protein-derived histidines and a Ser-His-Tyr motif.
- It is similar to EC 1.13.11.20 and can act on L-cysteine, but has a much higher activity with its native substrate, 3-sulfanylpropanoate.
